MNXR103718: UDP-GlcNAc:betaGal beta-1,3-N-acetylglucosaminyltransferase 3, Golgi apparatus

Reaction: UDP + Galactosyl glucosyl ceramide = UDP-alpha-D-galactose + D-glucosyl-N-acylsphingosine
Not balanced or not checked.

The same reaction in each source database:
- BiGG B3GNT39g_1 (UDP-GlcNAc:betaGal beta-1,3-N-acetylglucosaminyltransferase 3, Golgi apparatus): H+ + UDP C9H11N2O12P2 + Galactosyl glucosyl ceramide = UDPgalactose + D-glucosyl-N-acylsphingosine
- BiGG RE2680C (RE2680): H+ + UDP C9H11N2O12P2 + Galactosyl glucosyl ceramide = UDPgalactose + D-glucosyl-N-acylsphingosine
